Organism: Escherichia coli K-12 MG1655
General function: single-species biofilm formation
Specific function: May be involved in the biogenesis of curli organelles.

Gene Ontology:
Function: biological adhesion; cell outer membrane; protein transmembrane transport; single-species biofilm formation

Protein: Curli production assembly/transport component CsgE (csgE, b1039, UniProt P0AE95)